Involvement of PI3K and NFKB pathways in the apoptosis delay in A
Infection with Anaplasma phagocytophilum Activates the Phosphatidylinositol 3-Kinase/Akt and NF-κB Survival Pathways in Neutrophil Granulocytes. Arup Sarkar, et al. Infect Immun. 2012 Apr;80(4):1615-1623. PMC3318406, Fig 8

The involvement of PI3K and NF-κB pathways in the apoptosis delay in A. phagocytophilum-infected neutrophils. A. phagocytophilum bacteria are recognized by neutrophils: among other receptors, PSGL-1 possibly plays a role in activating downstream signaling via the PI3K/Akt pathway. Activation of PI3K results in the stabilization of Mcl-1, which in turn leads to apoptosis inhibition. The NF-κB pathway is activated in a PI3K-dependent manner. Activation of NF-κB leads to the release of IL-8, which in an autocrine manner leads to the delay by activating the PI3K and NF-κB pathways.

Possible Homo sapiens genes, matched automatically to the figure's text: CXCL8, PIK3CB, NFKB1, PIK3R6, MCL1, PIK3R4, PIK3R3, PIK3CA, PIK3CD, SELPLG, PIK3CG, PIK3R5
